Pathway figure: Plasticity engineering of plant monoterpene synthases and application for microbial production of monoterpenoids
Paper: Plasticity engineering of plant monoterpene synthases and application for microbial production of monoterpenoids. Dengwei Lei, et al. Biotechnol Biofuels. 2021;14:147. PMC8247113, F1

Caption: The biosynthetic pathway of terpenoids
